epsilon-viniferin
Ovis aries, Comparative Toxicogenomics Database, MeSH C091891

Interactions in context:
- PTGS1 protein affects the chemical synthesis of epsilon-viniferin (PMID 15688382)
